Reaction: maniladiol + a reduced flavin + O2 = 12,13beta-epoxy-16beta-hydroxy-beta-amyrin + an oxidized flavin + H2O
Not balanced or not checked.
Compounds:
- maniladiol (MNXM127685; chebi:138945), C30H50O2, charge 0, SMILES CC1(C)CC[C@]2(C)[C@@H](O)C[C@]3(C)C(=CC[C@@H]4[C@@]5(C)CC[C@H](O)C(C)(C)[C@@H]5CC[C@]43C)[C@@H]2C1
- a reduced flavin (MNXM728238; chebi:62787), C12H11N4O2*, charge 0, SMILES [*]N1C2=CC(C)=C(C)C=C2NC2=C1NC(=O)NC2=O
- O2 (MNXM735438; chebi:15379), O2, charge 0, SMILES O=O
- 12,13beta-epoxy-16beta-hydroxy-beta-amyrin (MNXM146862; metacycM:CPD-16622), C30H50O3, charge 0, SMILES CC1(C)CC[C@@]2(C)[C@@H](C1)[C@@]13O[C@@H]1C[C@@H]1[C@@]4(C)CC[C@H](O)C(C)(C)[C@@H]4CC[C@@]1(C)[C@]3(C)C[C@@H]2O
- an oxidized flavin (MNXM729100; chebi:60531), C12H8N4O2*, charge -1, SMILES [*]N1C2=CC(C)=C(C)C=C2N=C2C(=O)[N-]C(=O)N=C21
- H2O (WATER; mnx:WATER), H2O, charge 0, SMILES [H]O[H]

The same reaction in each source database:
- MetaCyc: maniladiol + a reduced [NADPH-hemoprotein reductase] + dioxygen => 12,13beta-epoxy-16beta-hydroxy-beta-amyrin + an oxidized [NADPH-hemoprotein reductase] + H2O

Names: 16beta-hydroxy-beta-amyrin epoxidase
EC numbers: 1.14.14
Source identifiers: MetaCyc RXN-15386
MetaNetX MNXR119338
